Bullous pemphigoid
Organism: Homo sapiens
Source: DisGeNet, disease

Members (3):
1. CXCL8, HLA-DQB1, HLA-DRB1